Organism: Homo sapiens
EC: 6.2.1.7

## Function
Acyl-CoA synthetase involved in bile acid metabolism. Proposed to catalyze the first step in the conjugation of C24 bile acids (choloneates) to glycine and taurine before excretion into bile canaliculi by activating them to their CoA thioesters. Seems to activate secondary bile acids entering the liver from the enterohepatic circulation. In vitro, also activates 3-alpha,7-alpha,12-alpha-trihydroxy-5-beta-cholestanate (THCA), the C27 precursor of cholic acid deriving from the de novo synthesis from cholesterol.

## Reactions catalysed
3α,7α-Dihydroxycoprostanic acid + Adenosine triphosphate + Coenzyme A => 3a,7a-Dihydroxy-5b-cholestanoyl-CoA + Pyrophosphate + 3'-AMP
Chenodeoxycholoyl-CoA + Adenosine triphosphate + Cholic acid => Chenodeoxycholic acid + 3'-AMP + Pyrophosphate
3α,7α,12α-Trihydroxy-5β-cholestanoic acid + Adenosine triphosphate + Coenzyme A => 3a,7a,12a-Trihydroxy-5b-24-oxocholestanoyl-CoA + Adenosine diphosphate + Pyrophosphate
Choloyl-CoA + 3'-AMP + Pyrophosphate => Cholic acid + Adenosine triphosphate + Coenzyme A

Enzyme or complex: Bile acyl-CoA synthetase (SLC27A5, UniProt Q9Y2P5)